Pathway figure: Viruses modulate the EGFR signaling network
Paper: Role of Virus-Induced EGFR Trafficking in Proviral Functions. Se Sil Noh, et al. Biomolecules. 2023 Dec;13(12). PMC10741569, F1
Automatic matches of the figure's words to Homo sapiens gene names (unchecked): EGFR, VGF, RIDA

Caption: Viruses modulate the EGFR signaling network. (A) For entry, gB of HCMV binds to EGFR and induces internalization of EGFR and virus particles. HBV-NTCB interacts with EGFR, facilitating the entry process. EGFR acts as a co-factor on the plasma membrane to facilitate host cell entry in IAV, HEV, and HCV infections. (B) For regulation of the EGFR signaling pathway and EGFR expression, accumulation of EGFR is observed in the nucleus. UL138 of HCMV and LMP1 of EBV induce upregulation of EGFR expression. Conversely, HBx of HBV, UL135 of HCMV, and ICP0 of HSV-1 suppress EGFR production. The expression of MUC5AC is increased by respiratory virus infections such as RV, SARS-CoV-2, IAV, and RSV. The phosphorylation of EGFR is triggered by VACV and JEV infection, and the MAPK/ERK pathway is activated by IAV and HPV-6 infection. IRF-1 is suppressed in RSV infection. In the PI3K/Akt pathway, DENV induces NF-κB activation, whereas the RIDα of AdV inhibits NF-κB. The miR-US5-2 of HCMV inhibits the activation of the Jak/STAT pathway, whereas LMP1 of EBV upregulates STAT activation. (C) For EGFR trafficking with viral proteins into intracellular organelles, E7 of HPV promotes the internalization of EGFR, and EGFR trafficking into endosomes is essential for HCMV and HBV replication. This figure was generated by using a drawing tool available in Microsoft PowerPoint version 2023
